Text mining of the figure suggests these Homo sapiens genes: DHPS, GGH, MTHFR, FPGS, HLA-DRB1, MS2
Text mining of the figure suggests these Mus musculus genes: Dhps, Ggh, Mthfr, thf, Fpgs, Ms2

Caption: Schematic representation of the folate and one-carbon metabolic reactions in plants. (A) Folate biosynthesis pathway; (B) One-carbon metabolism pathway. Green, gene shows positive correlation with 5-M-THF; Red, gene shows positive correlation with 5-F-THF. The panel of heatmaps show the gene expression variation. JI, JI63; DAN, DAN3130; 24, DAP 24; 35, DAP35; M, mature kernel. Chemical compounds: ADC: Aminodeoxychorismate; DHF: Dihydrofolate; DHN: Dihydroneopterin; DHP: Dihydropteroate; GTP: Guanosine-5’-triphosphate; HMDHP: 6-Hydroxymethyldihydropterin; PEP: Phosphoenolpyruvate; ρ-ABA: Para-aminobenzoate; THF: Tetrahydrofolate; THF-Glu(n): Tetrahydrofolate polyglutamate; 5,10-CH-THF: 5,10-methynyl-THF; 5,10-CH=THF: 5,10-methylene-THF; 10-F-THF: 10-Formyl tetrahydrofolate; Ser: Serine; Gly: Glycine; Met: Methionine. Enzymes: DHC: 5,10-Methenyl-THF cyclohydrolase/5,10-methylene-THF dehydrogenase; DHFS: Dihydrofolate synthase; DHNA: Dihydroneopterin aldolase; DRTS: Dihydrofolate reductase-thymidylate synthase; FPGS: Folylpolyglutamate synthetase; FTHS: 10-Formyltetrahydrofolate synthetase; GCHI: GTP cyclohydrolase I; GCS: Glycine cleavage system; GGH: γ-Glutamyl hydrolase; HPPK/DHPS: Pyrophosphokinase/dihydropteroate synthase; MS: Methionine synthase; MTHFR: Methylenetetrahydrofolate reductase; SHMT: Serine hydroxymethyltransferase; 5-FCL: 5-formyl THF cycloligase; 10-FDF: 10-formyl THF deformylase.
Paper: Comparative Transcriptome Analysis Reveals Mechanisms of Folate Accumulation in Maize Grains. Tong Lian, et al. Int J Mol Sci. 2022 Feb;23(3):1708. PMC8836222, F10
Pathway figure: Comparative Transcriptome Analysis Reveals Mechanisms of Folate Accumulation in Maize Grains
